# Foxc2 (forkhead box C2)

Organism: Mus musculus
Source: TRRUST v2
Content: regulatory links found by sentence-based text mining and checked by hand

Activated targets (5):
- Cxcr4 (C-X-C motif chemokine receptor 4): PMID 18187037
- Hand1 (heart and neural crest derivatives expressed 1): PMID 19170063
- Hey2 (hairy/enhancer-of-split related with YRPW motif 2): PMID 18545664
- Dll4 (delta like canonical Notch ligand 4): PMID 18545664, 16678147
- Tbx1 (T-box 1): PMID 12533514

Targets, direction not stated (2):
- Itgb3 (integrin beta 3): PMID 18579532
- Gja4 (gap junction protein, alpha 4): PMID 21515254
